MNXR158974: Citrate transport via sodium symport periplasm

Reaction: Na(+) (MNXM27) [side 1] + isocitrate(3-) (MNXM89661) [side 1] = Na(+) (MNXM27) [side 2] + isocitrate(3-) (MNXM89661) [side 2]
Mass and charge balanced. Transport between compartments.
Compounds:
- Na(+) (MNXM27; chebi:29101), Na, charge 1, SMILES [Na+]
- isocitrate(3-) (MNXM89661; chebi:16087), C6H5O7, charge -3, SMILES O=C([O-])CC(C(=O)[O-])C(O)C(=O)[O-]

The same reaction in each source database:
- BiGG ICITt4pp (Citrate transport via sodium symport periplasm): Isocitrate [cytosol] + Sodium [cytosol] = Sodium [periplasm] + Isocitrate [periplasm]
